Organism: Homo sapiens
Location: Cytoplasm; Peripheral membrane protein; Cytoplasmic side (Potential); Cell projection; ruffle membrane
General function: Involved in multicellular organismal development
Specific function: Suppresses the insulin receptor and EGFR-transduced MAPK signaling pathway, but does not inhibit MAPK activation by a constitutively active mutant Ras. Probably impairs the formation of GTP-Ras
Domains: Sprouty (PF05210)

Associated metabolites:
Guanosine triphosphate

Gene Ontology:
Component: membrane; cell part
Process: biological regulation; regulation of biological process; regulation of cellular process; multicellular organismal development; regulation of signal transduction; regulation of cell communication; multicellular organismal process

References:
PMID 14702039, PMID 15489334, PMID 18669648, PMID 19534553, PMID 15372022, PMID 17389395, PMID 12027893, PMID 14977631

Protein: Protein sprouty homolog 4 (gene SPRY4, UniProt Q9C004, HMDBP08583, locus 5q31.3); also called Spry-4